OptFlux repository model iCyp752: octane oxidation
Organism: an organism that the file does not name
1 reaction and 12 genes.
The model file names no subsystems; reactions are grouped by the subsystem or pathway that their identifiers have in BiGG, VMH, KEGG or MetaCyc, so a group may be only a fragment of its pathway.

reaction | equation | compartment | EC | gene rule | PMID
fatty-acid--CoA ligase (octanoate), peroxisomal | H+ + ATP + CoA + octanoate → PPi + AMP + Octanoyl-CoA | cytosol | 6.2.1.3 | PCC8801_0332 or PCC8801_1839 or PCC8801_2136 or PCC8801_3024 or PCC8801_3027 or PCC8801_3029 or PCC8801_3031 or PCC8801_3683 or PCC8801_3685 or PCC8801_3686 or PCC8801_3687 or PCC8801_4037 | -